Regulon: CcpA regulon
Species: Lactobacillus fermentum IFO 3956
Database: RegPrecise 3
Biological process: Carbon catabolism
Effector: HPr, phosphocarrier protein; Fructose-1,6-bisphosphate
Regulator family: LacI
Regulator locus tag: LAF_0539
Regulog: CcpA - Lactobacillaceae
Regulator type: Transcription factor
Size: 51 genes in 30 operons
Method: comparative genomics reconstruction; positions are relative to the first gene's start codon

Regulated operons:
- rbsK-rbsD-rbsP. Sites: TAGCAAACGCTTGCAT at -158 (score 4.3); TTGCAACCGCTTTCCT at -103 (score 4.5). Genes: rbsK (LAF_1738): Ribokinase (EC 2.7.1.15); rbsD (LAF_1737): Ribose ABC transport system, high affinity permease RbsD (TC 3.A.1.2.1); rbsP (LAF_1736): Predicted ribose permease.
- coaA. Site: ATGTAAGGGCTATCCA at -35 (score 4). Genes: coaA (LAF_1646): Pantothenate kinase (EC 2.7.1.33).
- nplT-melB2. Site: GTGAAAACGGTTACTT at -96 (score 4.6). Genes: nplT (LAF_0739): Neopullulanase (EC 3.2.1.135); melB2 (LAF_0738): Sugar transport protein.
- rbsK. Site: TTGTAACCGGTTTACA at -91 (score 4.3). Genes: rbsK (LAF_1689): Ribokinase (EC 2.7.1.15).
- rbsK-rbsD. Sites: TAGCAAACGCTTGCAT at -158 (score 4.3); TTGCAACCGCTTTCCT at -103 (score 4.5). Genes: rbsK (LAF_1738): Ribokinase (EC 2.7.1.15); rbsD (LAF_1737): Ribose ABC transport system, high affinity permease RbsD (TC 3.A.1.2.1).
- argR. Site: ATGAAACCGGTTTAAA at -119 (score 4.8). Genes: argR (LAF_1823): Arginine metabolism regulator ArgR.
- pgi. Site: GAGTTAGCGCTTTCAT at -63 (score 4.4). Genes: pgi (LAF_1686): Glucose-6-phosphate isomerase (EC 5.3.1.9).
- galM. Site: TGGAAAACGCTTACTA at -40 (score 4.6). Genes: galM (LAF_1662): Aldose 1-epimerase (EC 5.1.3.3); Galactose mutarotase and related enzymes.
- ycbB. Site: TAGTAACCGCTTTTAT at -82 (score 4.6). Genes: ycbB (LAF_0297): Signal transduction response regulator.
- pyk. Site: AAGAAACCGTTTACAG at -125 (score 4.5). Genes: pyk (LAF_0868): Pyruvate kinase (EC 2.7.1.40).
- dhaT. Site: ATGGAAGCGTATTCAA at -39 (score 4.7). Genes: dhaT (LAF_0741): 1,3-propanediol dehydrogenase (EC 1.1.1.202).
- adhX. Site: ATGTAAGCGCTACCAA at -31 (score 4.6). Genes: adhX (LAF_0797): Zn conatining alcohol dehydrogenase.
- adhE. Site: TTGAAAACGCTTTCTC at -197 (score 4.7). Genes: adhE (LAF_0277): Alcohol dehydrogenase (EC 1.1.1.1); Acetaldehyde dehydrogenase (EC 1.2.1.10).
- gabD. Site: GAAAAAGCGGTTACAA at -62 (score 4.3). Genes: gabD (LAF_0045): Succinate-semialdehyde dehydrogenase [NAD] (EC 1.2.1.24); Succinate-semialdehyde dehydrogenase [NADP+] (EC 1.2.1.16).
- ptsI. Sites: TTTGAACCGGTTACAT at -119 (score 4.3); ATGATAACGGTTTATA at -73 (score 4.2). Genes: ptsI (LAF_1735): Phosphoenolpyruvate-protein kinase, PTS system component (EC 2.7.3.9).
- pdhA-pdhB-pdhC-pdhD-lplA1. Sites: ATGTAACGGCTTTCTT at -244 (score 4.2); ATGTAAGCGGTAACTT at -169 (score 4.5). Genes: pdhA (LAF_1140): Dihydrolipoamide dehydrogenase complex (EC 1.8.1.4), E1 component alpha-subunit; pdhB (LAF_1139): Dihydrolipoamide dehydrogenase complex (EC 1.8.1.4), E1 component beta-subunit; pdhC (LAF_1138): Dihydrolipoamide dehydrogenase complex (EC 1.8.1.4), E2 component; pdhD (LAF_1137): Dihydrolipoamide dehydrogenase complex (EC 1.8.1.4), E3 component; lplA1 (LAF_1136): Lipoate-protein ligase A.
- mmgB. Sites: TTGAAAACGATTTCGT at -111 (score 4.6); TTGAAAACGTTTTCAT at -65 (score 5.4). Genes: mmgB (LAF_0998): 3-hydroxybutyryl-CoA dehydrogenase (EC 1.1.1.157); 3-hydroxyacyl-CoA dehydrogenase (EC 1.1.1.35).
- scrA. Sites: TTGGCAGCGATTTCAA at -126 (score 4.4); AGAAAAGCGCTTACAA at -57 (score 4.5). Genes: scrA (LAF_1578): Sucrose-specific PTS system, IIABC component (EC 2.7.1.69).
- lacL-lacM. Site: TTGAAACCGTTATCAT at -48 (score 5). Genes: lacL (LAF_0247): Beta-galactosidase large subunit (EC 3.2.1.23); lacM (LAF_0248): Beta-galactosidase small subunit (EC 3.2.1.23).
- lacZ-lacS. Site: TCGTAATCGGTTTCAT at -92 (score 4.2). Genes: lacZ (LAF_0780): Beta-galactosidase (EC 3.2.1.23); lacS (LAF_0779): Lactose and galactose permease, GPH translocator family.
- lp_0827. Site: TTGACAGCGCTTACAA at -179 (score 4.9). Genes: lp_0827 (LAF_0383): Conserved hypothetical protein.
- manL-manM-manN-manO. Site: TAGTAAGCGTTTACAG at -140 (score 4.7). Genes: manL (LAF_0391): Mannose-specific PTS system, IIAB component (EC 2.7.1.69); manM (LAF_0392): Mannose-specific PTS system, IIC component (EC 2.7.1.69); manN (LAF_0393): Mannose-specific PTS system, IID component (EC 2.7.1.69); manO (LAF_0394): Predicted regulator of the mannose operon, ManO.
- araB-araD. Site: ATGAAAACGGTTTATT at -111 (score 4.6). Genes: araB (LAF_1558): Ribulokinase (EC 2.7.1.16); araD (LAF_1557): L-ribulose-5-phosphate 4-epimerase (EC 5.1.3.4).
- arcD. Site: ATGTAAGCATATTCAT at -36 (score 4.4). Genes: arcD (LAF_1176): Arginine/ornithine antiporter.
- malR3. Site: AAGTAACCGTTTTCAC at -77 (score 4.3). Genes: malR3 (LAF_0740): Predicted maltose/maltodextrin utilization transcriptional regulator MalR3, LacI family.
- galK-galT-galR. Site: ATGTAAGCGCTCTATT at -99 (score 4.1). Genes: galK (LAF_1792): Galactokinase (EC 2.7.1.6); galT (LAF_1791): Galactose-1-phosphate uridylyltransferase (EC 2.7.7.10); galR (LAF_1790): Galactose utilization transcriptional regulator GalR, LacI family.
- pgi. Site: ATGGAAACGTTATCGT at -66 (score 4.2). Genes: pgi (LAF_0411): Glucose-6-phosphate isomerase (EC 5.3.1.9).
- arcB-arcC-arcA-arcD. Site: TTGAAAACGCTTGCTA at -65 (score 4.7). Genes: arcB (LAF_0298): Ornithine carbamoyltransferase (EC 2.1.3.3); arcC (LAF_0299): Carbamate kinase (EC 2.7.2.2); arcA (LAF_0300): Arginine deiminase (EC 3.5.3.6); arcD (LAF_0301): Arginine/ornithine antiporter ArcD.
- araE-araA. Sites: TGGTAAGCGTTTTATA at -100 (score 4.3); GTGAAATCGCTTACAG at -76 (score 4.4). Genes: araE (LAF_1555): Arabinose-proton symporter; araA (LAF_1554): L-arabinose isomerase (EC 5.3.1.4).
- xylA-xylB. Site: TGGGAAGCGGTTTCTA at -217 (score 4.3). Genes: xylA (LAF_0402): Xylose isomerase (EC 5.3.1.5); xylB (LAF_0403): Xylulose kinase (EC 2.7.1.17).
